# Others inducible
Organism: Homo sapiens
Source: UniProt tissue, tissue

Members (4):
1. PRKAR1A, PRKAR1B, PRKAR2A, PRKAR2B